Participants:
- 3-O-{beta-D-Xyl-(1->3)-[beta-D-Gal-(1->2)]-beta-D-GlcA}-quillaic acid 4-dehydro-6-deoxy-beta-D-Glc ester [3-O-{β-D-Xyl-(1→3)-[β-D-Gal-(1→2)]-β-D-GlcA}-quillaic acid 4-dehydro-6-deoxy-β-D-Glc ester(1−)]: CHEBI:234191; formula C53H79O24, charge -1; SMILES C[C@H]1O[C@@H](OC(=O)[C@]23CCC(C)(C)C[C@H]2C2=CC[C@@H]4[C@@]5(C)CC[C@H](O[C@@H]6O[C@H](C(=O)[O-])[C@@H](O)[C@H](O[C@@H]7OC[C@@H](O)[C@H](O)[C@H]7O)[C@H]6O[C@@H]6O[C@H](CO)[C@H](O)[C@H](O)[C@H]6O)[C@@](C)(C=O)[C@@H]5CC[C@@]4(C)[C@]2(C)C[C@H]3O)[C@H](O)[C@@H](O)C1=O
- NADPH [NADPH(4−)]: CHEBI:57783; formula C21H26N7O17P3, charge -4; SMILES NC(=O)C1=CN([C@@H]2O[C@H](COP(=O)([O-])OP(=O)([O-])OC[C@H]3O[C@@H](n4cnc5c(N)ncnc54)[C@H](OP(=O)([O-])[O-])[C@@H]3O)[C@@H](O)[C@H]2O)C=CC1
- H(+) [hydron]: CHEBI:15378; formula H, charge 1; SMILES [H+]
- 3-O-{beta-D-Xyl-(1->3)-[beta-D-Gal-(1->2)]-beta-D-GlcA}-quillaic acid beta-D-Fuc ester [3-O-{β-D-Xyl-(1→3)-[β-D-Gal-(1→2)]-β-D-GlcA}-quillaic acid β-D-Fuc ester(1−)]: CHEBI:234170; formula C53H81O24, charge -1; SMILES C[C@H]1O[C@@H](OC(=O)[C@]23CCC(C)(C)C[C@H]2C2=CC[C@@H]4[C@@]5(C)CC[C@H](O[C@@H]6O[C@H](C(=O)[O-])[C@@H](O)[C@H](O[C@@H]7OC[C@@H](O)[C@H](O)[C@H]7O)[C@H]6O[C@@H]6O[C@H](CO)[C@H](O)[C@H](O)[C@H]6O)[C@@](C)(C=O)[C@@H]5CC[C@@]4(C)[C@]2(C)C[C@H]3O)[C@H](O)[C@@H](O)[C@H]1O
- NADP(+) [NADP(3−)]: CHEBI:58349; formula C21H25N7O17P3, charge -3; SMILES NC(=O)c1ccc[n+]([C@@H]2O[C@H](COP(=O)([O-])OP(=O)([O-])OC[C@H]3O[C@@H](n4cnc5c(N)ncnc54)[C@H](OP(=O)([O-])[O-])[C@@H]3O)[C@@H](O)[C@H]2O)c1
Reaction SMILES (left to right): [H][C@]12CC=C3[C@]4([H])CC(C)(C)CC[C@]4(C(=O)O[C@@H]4O[C@H](C)C(=O)[C@H](O)[C@H]4O)[C@H](O)C[C@@]3(C)[C@]1(C)CC[C@]1([H])[C@]2(C)CC[C@H](O[C@@H]2O[C@H](C(=O)[O-])[C@@H](O)[C@H](O[C@@H]3OC[C@@H](O)[C@H](O)[C@H]3O)[C@H]2O[C@@H]2O[C@H](CO)[C@H](O)[C@H](O)[C@H]2O)[C@@]1(C)C=O.NC(=O)C1=CN([C@@H]2O[C@H](COP(=O)([O-])OP(=O)([O-])OC[C@H]3O[C@@H](N4C=NC5=C4N=CN=C5N)[C@H](OP(=O)([O-])[O-])[C@@H]3O)[C@@H](O)[C@H]2O)C=CC1.[H+]>>[H][C@]12CC=C3[C@]4([H])CC(C)(C)CC[C@]4(C(=O)O[C@@H]4O[C@H](C)[C@H](O)[C@H](O)[C@H]4O)[C@H](O)C[C@@]3(C)[C@]1(C)CC[C@]1([H])[C@]2(C)CC[C@H](O[C@@H]2O[C@H](C(=O)[O-])[C@@H](O)[C@H](O[C@@H]3OC[C@@H](O)[C@H](O)[C@H]3O)[C@H]2O[C@@H]2O[C@H](CO)[C@H](O)[C@H](O)[C@H]2O)[C@@]1(C)C=O.NC(=O)C1=CC=C[N+]([C@@H]2O[C@H](COP(=O)([O-])OP(=O)([O-])OC[C@H]3O[C@@H](N4C=NC5=C4N=CN=C5N)[C@H](OP(=O)([O-])[O-])[C@@H]3O)[C@@H](O)[C@H]2O)=C1
Status: approved, chemically balanced.

Enzymes curated in Swiss-Prot (1 proteins, 1 organisms):
- Saponaria officinalis (Common soapwort) (Lychnis saponaria): SDR1, Short-chain dehydrogenase/reductase 1 (A0AAW1NHX6; physiological direction left-to-right; experimental; PMID:39043959)

Literature: PMID:36952412, PMID:39043959

These participants make up RHEA:85047: 3-O-{beta-D-Xyl-(1->3)-[beta-D-Gal-(1->2)]-beta-D-GlcA}-quillaic acid 4-dehydro-6-deoxy-beta-D-Glc ester + NADPH + H(+) = 3-O-{beta-D-Xyl-(1->3)-[beta-D-Gal-(1->2)]-beta-D-GlcA}-quillaic acid beta-D-Fuc ester + NADP(+)
Gene Ontology function: GO:0004090 carbonyl reductase (NADPH) activity
Specific form of: a secondary alcohol + NADP(+) = a ketone + NADPH + H(+) (RHEA:19257)
